Pathway: L-leucine biosynthesis
Organism: Edwardsiella ictaluri (strain 93-146)

Class: Amino-acid biosynthesis

Sub-pathway: L-leucine from 3-methyl-2-oxobutanoate
Step 1 of 4: 2-isopropylmalate synthase, gene leuA (NT01EI_0720), UniProt C5B7R4, EC 2.3.3.13
  3-methyl-2-oxobutanoate + acetyl-CoA + H2O = (2S)-2-isopropylmalate + CoA + H(+) [RHEA:21524]
  Cofactors: Mn(2+)
  Location: Cytoplasm
  Evidence for the pathway: by sequence model
Step 2 of 4: 3-isopropylmalate dehydratase large subunit, gene leuC (NT01EI_0718), UniProt C5B7R2, EC 4.2.1.33
  (2R,3S)-3-isopropylmalate = (2S)-2-isopropylmalate [RHEA:32287]
  Cofactors: [4Fe-4S] cluster
  Evidence for the pathway: by sequence model
Step 2 of 4: 3-isopropylmalate dehydratase small subunit, gene leuD (NT01EI_0717), UniProt C5B7R1, EC 4.2.1.33
  (2R,3S)-3-isopropylmalate = (2S)-2-isopropylmalate [RHEA:32287]
  Evidence for the pathway: by sequence model
